LINC01085 (Homo sapiens): relations recorded in Comparative Toxicogenomics Database

LINC01085 is affected by 2,2',5,5'-tetrachlorobiphenyl [PMID 36804509]; O-methyleugenol [PMID 32234424]; benzo[a]pyrene [PMID 32234424].